Organism: Escherichia coli K-12 MG1655
Source: EcoCyc 27.1

Steps:
1. L-alanine <=> D-alanine (EC 5.1.1.10, 5.1.1.1)
   enzyme: alanine racemase, encoded by alr (b4053); cofactors: pyridoxal 5'-phosphate; inhibited by D-cycloserine; Km L-alanine 870 µM, L-serine 25000 µM, D-serine 1400 µM, L-alanine 17000 µM, D-alanine 6900 µM, D-alanine 311 µM, L-alanine 1008 µM; kcat L-alanine 55 /s, D-alanine 5.78333 /s, L-alanine 53.9833 /s; evidence: experimental, PMID 12715876, 16243272, 18434499, 20971724, 27474741. Note: Purification of alanine racemase was first reported from E. coli W [PMID 4555420]. The ki for D-cycloserine is 650 µM, and the ki for L-cycloserine is 2.1mM [PMID 4555420].  Unpurified alanine racemase activity was assayed by [PMID 4552992, 4262303].   Kinetic parameters for an overexpressed and purified alanine racemase have been reported by [PMID 15796715]; however, the authors unfortunately did not report whether the cloned enzyme was Alr or DadX.  The equilibrium constant (L-ala/D-ala) is 0.8 [PMID 16243272].
   enzyme: alanine racemase, encoded by dadX (b1190); cofactors: pyridoxal 5'-phosphate; inhibited by D-cycloserine (competitive), 2-chloro-L-alanine, glycyl-glycine, L-cycloserine (competitive), glycine; evidence: experimental, PMID 1527514. Note: Purification of the enzyme was first reported from E. coli W [PMID 4555420]. The ki for D-cycloserine is 650 µM, and the ki for L-cycloserine is 2.1mM [PMID 4555420].  Unpurified alanine racemase activity was assayed by [PMID 4552992, 4262303].   Kinetic parameters for an overexpressed and purified alanine racemase have been reported by [PMID 15796715]; however, the authors unfortunately did not report whether the cloned enzyme was Alr or DadX.
   enzyme: alanine racemase, encoded by malY (b1622); cofactors: pyridoxal 5'-phosphate; Km L-alanine 453000 µM; kcat L-alanine 1.71667 /s; evidence: experimental, PMID 29592871. Note: In addition to alanine, the enzyme showed some racemase activity towards Ser, Gln, Asn, Met, Leu, Phe, His, Arg, Lys, Tyr, Aba, and Hse, and no activity towards Glu, Asp, Thr, Val, Ile, Trp and Orn [PMID 29592871].  The equilibrium constant for the alanine racemase reaction is 0.95 [PMID 29592871].
   enzyme: alanine racemase, encoded by metC (b3008); cofactors: pyridoxal 5'-phosphate; Km D-serine 96800 µM, L-serine 2100 µM, D-alanine 13600 µM, L-alanine 51000 µM, L-alanine 5900 µM; kcat D-serine 2.40667 /s, L-serine 0.0516667 /s, D-alanine 12.1167 /s, L-alanine 3.3 /s, L-alanine 5.88333 /s; evidence: experimental, PMID 29592871, 27474741. Note: In addition to alanine, the enzyme showed some racemase activity towards Ser, Glu, Gln, Asp, Asn, Met, Phe, His, Arg, Lys, Tyr, Aba, and Hse, and no activity towards Thr, Val, Leu, Ile, Trp and Orn [PMID 29592871].  The equilibrium constant for the alanine racemase reaction is 1.12 [PMID 29592871].

Genes (4): alr, dadX, malY, metC

The pathway described above is: alanine racemization

Identifier: PWY-8072
Pathway class: Other Amino Acid Biosynthesis
Linked pathways: D-alanine -> UDP-N-acetylmuramoyl-pentapeptide biosynthesis I (meso-diaminopimelate containing); L-alanine -> Alanine Biosynthesis

Summary:
Alanine is an essential component of protein (as L-alanine) and of peptidoglycan (as a roughly 3:1 mix of D-alanine and L-alanine). Most of the alanine that is produced in bacteria is incorporated into protein. Only about a tenth of total alanine synthesized is incorporated into peptidoglycan. D-alanine is produced by racemization of L-alanine.

Racemization can occur not only for the sake of biosynthesis, as some organisms can use D-alanine as the sole carbon and nitrogen sources. Many bacterial species contain both a constitutively-expressed racemase (alr) and an inducible enzyme (dadX). A study of the former in Pseudomonas putida concluded that G1G01-3975 is a catabolic enzyme and does not participate in peptidoglycan biosynthesis [PMID 30008699].
